MNXR175784: RXN-10647.c

Reaction: alpha-L-fucose (MNXM1364298) + myxol (MNXM736627) = myxol-2' fucoside (MNXM168369) + H2O (WATER)
Mass and charge balanced.
Compounds:
- alpha-L-fucose (MNXM1364298; chebi:42548), C6H12O5, charge 0, SMILES C[C@@H]1O[C@@H](O)[C@@H](O)[C@H](O)[C@@H]1O
- myxol (MNXM736627; metacycM:CPD-11449), C40H56O3, charge 0, SMILES CC1=C(/C=C/C(C)=C/C=C/C(C)=C/C=C/C=C(C)/C=C/C=C(C)/C=C/C=C(C)/C=C/C(O)C(C)(C)O)C(C)(C)C[C@H](O)C1
- myxol-2' fucoside (MNXM168369; metacycM:CPD-11450), C46H66O7, charge 0, SMILES CC1=C(/C=C/C(C)=C/C=C/C(C)=C/C=C/C=C(C)/C=C/C=C(C)/C=C/C=C(C)/C=C/C(O[C@@H]2O[C@@H](C)[C@@H](O)[C@@H](O)[C@@H]2O)C(C)(C)O)C(C)(C)CC(O)C1
- H2O (WATER; mnx:WATER), H2O, charge 0, SMILES [H]O[H]

The same reaction in each source database:
- ModelSEED rxn21000 (RXN-10647.c): L-Fucose + Myxol = H2O + myxol-2' fucoside
